Possible Homo sapiens genes, matched automatically to the figure's text: NPR1, PPY

Caption: The role of organelles in salicylic acid signaling. Overview of salicylic acid (SA) synthesis via the isochorismate synthase (ICS) and phenylalanine ammonia-lyase (PAL) pathways starting from chorismate. ICS converts chorismate into isochorismate (IC) in plastids. EDS5 exports IC from the plastid into the cytosol where PBS3 converts it into isochorismoyl-9-glutamate and further into SA by EPS1. The PAL pathway converts chorismate into prephenate by CM1 or CM2. Prephenate is converted into arogenate by PPA-AT and further to tyrosine by ADH or phenylalanine by ADT. CM1, ADH, and ADT are negatively regulated by their corresponding amino acid products. Tyrosine and phenylalanine are transported into the cytosol where PPY-AT converts them to phenylalanine. Phenylalanine produced from both plastidal and cytosolic pathways is further converted into trans-cinnamic acid by PAL and then into SA via ortho-coumaric intermediate or benzaldehyde and benzoic acid. SA can be converted into functional or non-functional metabolites such as SA-2-sulfonate, SA-Asp and MeSA, or can be stored in the vacuole as SAG, SGE, 2,3-DHBX, 2,3-DHBG, 2,5-DHBX and 2,5-DHBG. Higher SA levels induce monomerization of NPR1, translocation into the nucleus and NPR1-dependent gene expression through direct interactions with TGA transcription factors. The genes explicitly mentioned in the text are highlighted (boxed with bold line). AAO, aldehyde oxidase 4; ADH, arogenate dehydrogenase; ADT, arogenate dehydratase; AIM1, abnormal inflorescence meristem1; Asp, aspartic acid; BA2H, benzoic acid 2-hydroxylase; CM, chorismate mutase 1; DHBA, dihydroxy-benzaic acid; DHBG, dihydroxybenzoic acid glucoside; DHBX, dihydroxybenzoic acid xyloside; DLO, DMR6-like oxygenase; DMR6, SA-5 hydrolase; EDS5, enhanced disease susceptibility 5; EPS1, enhanced Pseudomonas susceptibility 1; ICS, isochorismate synthase; MES, methylesterases; NPR1, Nonexpresser of PR gene 1; PAL, phenylalanine ammonia-lyase; PBS3, avrPphB susceptible3; PDT, prephenate dehydratase; PPA-AT, plant prephenate aminotransferases; PPY-AT, phenylpyruvate aminotransferase; SA, salicylic acid; SAG, SA 2-O-β-d-glucoside; SGE, salicylate glucose ester; UGT89A2, uridine diphosphate (UDP)-glucosyltransferase.
Paper: Organelles and phytohormones: a network of interactions in plant stress responses. Andras Bittner, et al. J Exp Bot. 2022 Nov 19;73(21):7165-7181. PMC9675595, F6
Pathway figure: Organelles and phytohormones: a network of interactions in plant stress responses
